Automatic matches of the figure's words to Homo sapiens gene names (unchecked): IRF3, IL1B, CXCL2, CXCL1

Caption: Working model of polyI:C-mediated protection on pancreases from inflammatory injuries. PolyI:C triggers the IFN-β production by activating the master transcription factor IRF3, and IFN-β inhibits neutrophil infiltration, and thus alleviates the AP symptoms such as edema, release of amylase and lipase, production of ROS, expression of the inflammatory genes by activating the downstream IFNAR signaling.
Paper: TLR3 Ligand PolyI:C Prevents Acute Pancreatitis Through the Interferon-β/Interferon-α/β Receptor Signaling Pathway in a Caerulein-Induced Pancreatitis Mouse Model. Chaohao Huang, et al. Front Immunol. 2019;10:980. PMC6509240, F7
Pathway figure: Working model of polyI:C-mediated protection on pancreases from inflammatory injuries
